Transport reactions in a member of a kefir microbial community (part 4 of 4)
Subsystem of Blasche2021 - Metabolic cooperation and spatiotemporal niche partitioning in a kefir microbial community (BioModels MODEL2204300001), a genome-scale metabolic model of a member of a kefir microbial community. It holds 531 reactions and 192 genes.

395. Phosphatidylglycerophosphate transport via ABC system (n-C14:1, periplasm)
   ATP [cytosol] + H2O [cytosol] + Phosphatidylglycerophosphate (ditetradec-7-enoyl, n-C14:1) [cytosol] => ADP [cytosol] + H+ [cytosol] + Phosphate [cytosol] + Phosphatidylglycerophosphate (ditetradec-7-enoyl, n-C14:1) [periplasm]
   Genes: G_PROKKA_01583

396. Phosphatidylglycerophosphate transport via ABC system (n-C16:0, periplasm)
   ATP [cytosol] + H2O [cytosol] + Phosphatidylglycerophosphate (dihexadecanoyl, n-C16:0) [cytosol] => ADP [cytosol] + H+ [cytosol] + Phosphate [cytosol] + Phosphatidylglycerophosphate (dihexadecanoyl, n-C16:0) [periplasm]
   Genes: G_PROKKA_00189 or G_PROKKA_01583

397. Phosphatidylglycerophosphate transport via ABC system (n-C16:1, periplasm)
   ATP [cytosol] + H2O [cytosol] + Phosphatidylglycerophosphate (dihexadec-9-enoyl, n-C16:1) [cytosol] => ADP [cytosol] + H+ [cytosol] + Phosphate [cytosol] + Phosphatidylglycerophosphate (dihexadec-9-enoyl, n-C16:1) [periplasm]
   Genes: G_PROKKA_00189 or G_PROKKA_01583

398. Phosphatidylglycerophosphate transport via ABC system (n-C18:0, periplasm)
   ATP [cytosol] + H2O [cytosol] + Phosphatidylglycerophosphate (dioctadecanoyl, n-C18:0) [cytosol] => ADP [cytosol] + H+ [cytosol] + Phosphate [cytosol] + Phosphatidylglycerophosphate (dioctadecanoyl, n-C18:0) [periplasm]
   Genes: G_PROKKA_00189 or G_PROKKA_01583

399. Phosphatidylglycerophosphate transport via ABC system (n-C18:1, periplasm)
   ATP [cytosol] + H2O [cytosol] + Phosphatidylglycerophosphate (dioctadec-11-enoyl, n-C18:1) [cytosol] => ADP [cytosol] + H+ [cytosol] + Phosphate [cytosol] + Phosphatidylglycerophosphate (dioctadec-11-enoyl, n-C18:1) [periplasm]
   Genes: G_PROKKA_00189 or G_PROKKA_01583

400. Protoheme transport via ABC system (periplasm), EC 3.6.3.41
   ATP [cytosol] + H2O [cytosol] + Protoheme [cytosol] => ADP [cytosol] + H+ [cytosol] + Phosphate [cytosol] + Protoheme [periplasm]
   Genes: (G_PROKKA_00040 and G_PROKKA_00130 and G_PROKKA_00131) or (G_PROKKA_01681 and G_PROKKA_01682 and G_PROKKA_01683) or (G_PROKKA_01679 and G_PROKKA_01680 and G_PROKKA_01682 and G_PROKKA_01683) or (G_PROKKA_01679 and G_PROKKA_01681 and G_PROKKA_01682 and G_PROKKA_01683) or (G_PROKKA_01679 and G_PROKKA_01680 and G_PROKKA_01681 and G_PROKKA_01682 and G_PROKKA_01683)

401. Protoheme transport irreversible out via diffusion (periplasm to extracellular)
   Protoheme [periplasm] => Protoheme [extracellular space]

402. Phosphate transport via ABC system, EC 3.6.3.27
   ATP [cytosol] + H2O [cytosol] + Phosphate [extracellular space] => ADP [cytosol] + H+ [cytosol] + 2 Phosphate [cytosol]
   Genes: G_PROKKA_01121 and G_PROKKA_01977 and G_PROKKA_01978 and G_PROKKA_01979

403. Phosphate transport via diffusion (extracellular to periplasm)
   Phosphate [extracellular space] <=> Phosphate [periplasm]
   Genes: G_PROKKA_00565 or G_PROKKA_01463

404. Phosphate transport via ABC system (uptake, periplasm), EC 3.6.3.27
   ATP [cytosol] + H2O [cytosol] + Phosphate [periplasm] => ADP [cytosol] + H+ [cytosol] + 2 Phosphate [cytosol]
   Genes: G_PROKKA_01121 and G_PROKKA_01977 and G_PROKKA_01978 and G_PROKKA_01979

405. Propionate transport via diffusion
   Propionate (n-C3:0) [extracellular space] <=> Propionate (n-C3:0) [periplasm]
   Genes: G_PROKKA_00565 or G_PROKKA_01463

406. Na+/Propionate symporter (periplasm)
   Sodium [periplasm] + Propionate (n-C3:0) [periplasm] => Sodium [cytosol] + Propionate (n-C3:0) [cytosol]
   Genes: G_PROKKA_00791

407. Propanol transport via diffusion (extracellular to periplasm)
   1-Propanol [extracellular space] <=> 1-Propanol [periplasm]
   Genes: G_PROKKA_01463

408. Propanol transport in via proton symport (periplasm)
   H+ [periplasm] + 1-Propanol [periplasm] => H+ [cytosol] + 1-Propanol [cytosol]

409. L-proline transport via ABC system
   ATP [cytosol] + H2O [cytosol] + L-Proline [extracellular space] => ADP [cytosol] + H+ [cytosol] + Phosphate [cytosol] + L-Proline [cytosol]
   Genes: G_PROKKA_00063 or G_PROKKA_01781

410. L proline reversible transport via proton symport
   H+ [extracellular space] + L-Proline [extracellular space] <=> H+ [cytosol] + L-Proline [cytosol]
   Genes: G_PROKKA_01560

411. L-proline reversible transport via proton symport (periplasm)
   H+ [periplasm] + L-Proline [periplasm] <=> H+ [cytosol] + L-Proline [cytosol]
   Genes: G_PROKKA_01560 or G_PROKKA_01872

412. L-Prolinylglycine transport via diffusion (extracellular to periplasm)
   L-Prolinylglycine [extracellular space] <=> L-Prolinylglycine [periplasm]
   Genes: G_PROKKA_00565

413. L-Prolinylglycine (Pro-Gly) transport via ABC system (periplasm)
   ATP [cytosol] + H2O [cytosol] + L-Prolinylglycine [periplasm] => ADP [cytosol] + H+ [cytosol] + Phosphate [cytosol] + L-Prolinylglycine [cytosol]
   Genes: G_PROKKA_00477

414. Na+/Proline-L symporter
   Sodium [extracellular space] + L-Proline [extracellular space] => Sodium [cytosol] + L-Proline [cytosol]
   Genes: G_PROKKA_00791

415. L-proline transport via diffusion (extracellular to periplasm)
   L-Proline [extracellular space] <=> L-Proline [periplasm]
   Genes: G_PROKKA_00565

416. L-proline transport via ABC system (periplasm)
   ATP [cytosol] + H2O [cytosol] + L-Proline [periplasm] => ADP [cytosol] + H+ [cytosol] + Phosphate [cytosol] + L-Proline [cytosol]
   Genes: G_PROKKA_00530

417. Na+/Proline-L symporter (periplasm)
   Sodium [periplasm] + L-Proline [periplasm] => Sodium [cytosol] + L-Proline [cytosol]
   Genes: G_PROKKA_00791

418. Phospho-L-serine transport via diffusion (extracellular to periplasm)
   O-Phospho-L-serine [extracellular space] <=> O-Phospho-L-serine [periplasm]
   Genes: G_PROKKA_00565

419. Putrescine transport via ABC system, EC 3.6.3.31
   ATP [cytosol] + H2O [cytosol] + Putrescine [extracellular space] => ADP [cytosol] + H+ [cytosol] + Phosphate [cytosol] + Putrescine [cytosol]
   Genes: G_PROKKA_00063 or (G_PROKKA_02063 and G_PROKKA_02064 and G_PROKKA_02065 and G_PROKKA_02066)

420. Putrescine/ornithine antiporter
   Ornithine [cytosol] + Putrescine [extracellular space] <=> Putrescine [cytosol] + Ornithine [extracellular space]
   Genes: G_PROKKA_01768

421. Ornithine transport via ABC system, EC 3.6.3.21
   ATP [cytosol] + H2O [cytosol] + Ornithine [extracellular space] => ADP [cytosol] + H+ [cytosol] + Ornithine [cytosol] + Phosphate [cytosol]
   Genes: G_PROKKA_00074

422. Putrescine/ornithine antiporter (periplasm)
   Ornithine [cytosol] + Putrescine [periplasm] <=> Putrescine [cytosol] + Ornithine [periplasm]

423. Ornithine transport via diffusion (extracellular to periplasm)
   Ornithine [extracellular space] <=> Ornithine [periplasm]
   Genes: G_PROKKA_00565

424. Putrescine transport via diffusion (extracellular to periplasm)
   Putrescine [extracellular space] <=> Putrescine [periplasm]
   Genes: G_PROKKA_00565

425. Putrescine transport via ABC system (periplasm), EC 3.6.3.31
   ATP [cytosol] + H2O [cytosol] + Putrescine [periplasm] => ADP [cytosol] + H+ [cytosol] + Phosphate [cytosol] + Putrescine [cytosol]
   Genes: G_PROKKA_00063 or (G_PROKKA_02063 and G_PROKKA_02064 and G_PROKKA_02065 and G_PROKKA_02066)

426. Putrescine transport in via proton symport
   H+ [periplasm] + Putrescine [periplasm] => H+ [cytosol] + Putrescine [cytosol]
   Genes: G_PROKKA_00724

427. Pyridoxamine transport via diffusion (extracellular)
   Pyridoxamine [extracellular space] <=> Pyridoxamine [periplasm]
   Genes: G_PROKKA_00565

428. Pyridoxamine import
   Pyridoxamine [periplasm] => Pyridoxamine [cytosol]

429. Pyruvate transport via diffusion (extracellular to periplasm)
   Pyruvate [extracellular space] <=> Pyruvate [periplasm]
   Genes: G_PROKKA_00565 or G_PROKKA_01463

430. Pyruvate reversible transport via proton symport (periplasm)
   H+ [periplasm] + Pyruvate [periplasm] <=> H+ [cytosol] + Pyruvate [cytosol]

431. Quinate transport via diffusion (extracellular to periplasm)
   Quinate [extracellular space] <=> Quinate [periplasm]
   Genes: G_PROKKA_00565

432. QUINtex
   Quinate [extracellular space] <=> Quinate [periplasm]

433. Ribitol transport in via proton symporter
   H+ [extracellular space] + Ribitol [extracellular space] => H+ [cytosol] + Ribitol [cytosol]

434. Ferredoxin:NAD oxidoreductase ( 2 protons traslocation)
   3 H+ [cytosol] + NAD+ [cytosol] + Ferredoxin (reduced form 4:2) [cytosol] => NADH [cytosol] + 2 H+ [extracellular space] + Ferredoxin (oxidized form 4:2) [cytosol]
   Genes: G_PROKKA_00837

435. Salmochelin s2 Fe III import
   H+ [periplasm] + Salmochelin-S2-Fe-III [extracellular space] => H+ [cytosol] + Salmochelin-S2-Fe-III [periplasm]

436. Salmochelin s2 Fe III transport via ABC system periplasm
   ATP [cytosol] + H2O [cytosol] + Salmochelin-S2-Fe-III [periplasm] => ADP [cytosol] + H+ [cytosol] + Phosphate [cytosol] + Salmochelin-S2-Fe-III [cytosol]
   Genes: G_PROKKA_00530 or (G_PROKKA_01038 and G_PROKKA_01741)

437. Salmochelin S4 Fe III transport via ton system extracellular
   H+ [periplasm] + Salmochelin-S4-Fe-III [extracellular space] => H+ [cytosol] + Salmochelin-S4-Fe-III [periplasm]
   Genes: G_PROKKA_00253 or (G_PROKKA_00118 and G_PROKKA_00119) or (G_PROKKA_00119 and G_PROKKA_00187)

438. Salmochelin SX via diffusion extracellular to periplasm
   Salmochelin-SX [extracellular space] <=> Salmochelin-SX [periplasm]
   Genes: G_PROKKA_00565

439. Salmochelin SX facilitated transport periplasm
   Salmochelin-SX [periplasm] <=> Salmochelin-SX [cytosol]

440. L-serine via sodium symport
   Sodium [extracellular space] + L-Serine [extracellular space] => Sodium [cytosol] + L-Serine [cytosol]
   Genes: G_PROKKA_01419

441. L-serine transport via diffusion (extracellular to periplasm)
   L-Serine [extracellular space] <=> L-Serine [periplasm]
   Genes: G_PROKKA_00565

442. L-serine transport via ABC system (periplasm)
   ATP [cytosol] + H2O [cytosol] + L-Serine [periplasm] => ADP [cytosol] + H+ [cytosol] + Phosphate [cytosol] + L-Serine [cytosol]
   Genes: G_PROKKA_00530

443. L-serine via sodium symport (periplasm)
   Sodium [periplasm] + L-Serine [periplasm] => Sodium [cytosol] + L-Serine [cytosol]
   Genes: G_PROKKA_01419

444. SKMt2
   H+ [extracellular space] + Shikimate [extracellular space] <=> H+ [cytosol] + Shikimate [cytosol]
   Genes: G_PROKKA_02058

445. Sulfite transport via diffusion (extracellular to periplasm)
   Sulfite [extracellular space] <=> Sulfite [periplasm]
   Genes: G_PROKKA_00565 or G_PROKKA_01463

446. Sulfite transport via ABC system (periplasm)
   ATP [cytosol] + H2O [cytosol] + Sulfite [periplasm] => ADP [cytosol] + H+ [cytosol] + Phosphate [cytosol] + Sulfite [cytosol]
   Genes: G_PROKKA_00247 and G_PROKKA_00248 and G_PROKKA_00249 and G_PROKKA_00250

447. Sulfate transport in via proton symport
   H+ [extracellular space] + Sulfate [extracellular space] => H+ [cytosol] + Sulfate [cytosol]
   Genes: G_PROKKA_01240

448. Sulfate transport via diffusion (extracellular to periplasm)
   Sulfate [extracellular space] <=> Sulfate [periplasm]
   Genes: G_PROKKA_00565 or G_PROKKA_01463

449. Sulfate transport via ABC system (periplasm), EC 3.6.3.25
   ATP [cytosol] + H2O [cytosol] + Sulfate [periplasm] => ADP [cytosol] + H+ [cytosol] + Phosphate [cytosol] + Sulfate [cytosol]
   Genes: G_PROKKA_00247 or (G_PROKKA_00247 and G_PROKKA_00249) or (G_PROKKA_00247 and G_PROKKA_00249 and G_PROKKA_00250) or (G_PROKKA_00247 and G_PROKKA_00249 and G_PROKKA_01690) or (G_PROKKA_00247 and G_PROKKA_00248 and G_PROKKA_00249 and G_PROKKA_00250)

450. Spermidine transport via ABC system, EC 3.6.3.31
   ATP [cytosol] + H2O [cytosol] + Spermidine [extracellular space] => ADP [cytosol] + H+ [cytosol] + Phosphate [cytosol] + Spermidine [cytosol]
   Genes: G_PROKKA_00063 or (G_PROKKA_02063 and G_PROKKA_02064 and G_PROKKA_02065 and G_PROKKA_02066)

451. Spermidine transport out via proton antiport (periplasm)
   Spermidine [cytosol] + H+ [periplasm] => H+ [cytosol] + Spermidine [periplasm]
   Genes: G_PROKKA_00028

452. Spermidine transport via ABC system (periplasm), EC 3.6.3.31
   ATP [cytosol] + H2O [cytosol] + Spermidine [periplasm] => ADP [cytosol] + H+ [cytosol] + Phosphate [cytosol] + Spermidine [cytosol]
   Genes: G_PROKKA_00063 or (G_PROKKA_02063 and G_PROKKA_02064 and G_PROKKA_02065 and G_PROKKA_02066)

453. Spermidine transport via diffusion (extracellular to periplasm)
   Spermidine [extracellular space] <=> Spermidine [periplasm]
   Genes: G_PROKKA_00565

454. Sulfur diffusion
   Sulfur [extracellular space] <=> Sulfur [cytosol]
   Genes: unknown gene

455. Sucrose transport transport via diffusion (extracellular to periplasm)
   Sucrose [extracellular space] <=> Sucrose [periplasm]
   Genes: G_PROKKA_00565

456. Sucrose ABC transporter (periplasm)
   ATP [cytosol] + H2O [cytosol] + Sucrose [periplasm] => ADP [cytosol] + H+ [cytosol] + Phosphate [cytosol] + Sucrose [cytosol]
   Genes: G_PROKKA_00063

457. Sulfoacetate transport via ABC system
   ATP [cytosol] + H2O [cytosol] + Sulfoacetate [extracellular space] => ADP [cytosol] + H+ [cytosol] + Phosphate [cytosol] + Sulfoacetate [cytosol]

458. Sulfate transport via ABC system, EC 3.6.3.25
   ATP [cytosol] + H2O [cytosol] + Sulfate [extracellular space] => ADP [cytosol] + H+ [cytosol] + Phosphate [cytosol] + Sulfate [cytosol]
   Genes: (G_PROKKA_00247 and G_PROKKA_00249 and G_PROKKA_00250) or (G_PROKKA_00247 and G_PROKKA_00249 and G_PROKKA_01690)

459. Sulfoaceate transport via diffusion (extracellular to periplasm)
   Sulfoacetate [extracellular space] <=> Sulfoacetate [periplasm]
   Genes: G_PROKKA_00565 or G_PROKKA_01463

460. Sulfoacetate transport via ABC system (periplasm)
   ATP [cytosol] + H2O [cytosol] + Sulfoacetate [periplasm] => ADP [cytosol] + H+ [cytosol] + Phosphate [cytosol] + Sulfoacetate [cytosol]
   Genes: G_PROKKA_01927 or G_PROKKA_01928 or (G_PROKKA_01927 and G_PROKKA_01928)

461. D-tartrate transport via diffusion (extracellular to periplasm)
   D-tartrate [extracellular space] <=> D-tartrate [periplasm]
   Genes: G_PROKKA_00565

462. D-tartrate transport via proton symport (3 H) (periplasm)
   3 H+ [periplasm] + D-tartrate [periplasm] => 3 H+ [cytosol] + D-tartrate [cytosol]

463. Taurine transport via ABC system, EC 3.6.3.36
   ATP [cytosol] + H2O [cytosol] + Taurine [extracellular space] => ADP [cytosol] + H+ [cytosol] + Phosphate [cytosol] + Taurine [cytosol]
   Genes: G_PROKKA_00063 or G_PROKKA_01349

464. Taurine transport via diffusion (extracellular to periplasm)
   Taurine [extracellular space] <=> Taurine [periplasm]
   Genes: G_PROKKA_00565 or G_PROKKA_01463

465. Taurine transport via ABC system (periplasm), EC 3.6.3.36
   ATP [cytosol] + H2O [cytosol] + Taurine [periplasm] => ADP [cytosol] + H+ [cytosol] + Phosphate [cytosol] + Taurine [cytosol]
   Genes: G_PROKKA_00063 or (G_PROKKA_01926 and G_PROKKA_01927 and G_PROKKA_01928)

466. Thiocyanate transport via diffusion (extracellular to periplasm)
   Thiocyanate [extracellular space] <=> Thiocyanate [periplasm]
   Genes: G_PROKKA_00565

467. Tetrathionate transport via diffusion extracellular to periplasm
   Tetrathionate [extracellular space] <=> Tetrathionate [periplasm]
   Genes: G_PROKKA_00565

468. NAD(P) transhydrogenase, EC 1.6.1.1
   NADH [cytosol] + NADP+ [cytosol] + 2 H+ [extracellular space] => 2 H+ [cytosol] + NAD+ [cytosol] + NADPH [cytosol]
   Genes: G_PROKKA_00165 and G_PROKKA_00167

469. NAD(P) transhydrogenase (periplasm), EC 1.6.1.1
   NADH [cytosol] + NADP+ [cytosol] + 2 H+ [periplasm] => 2 H+ [cytosol] + NAD+ [cytosol] + NADPH [cytosol]
   Genes: G_PROKKA_00165 and G_PROKKA_00167

470. Thymidine transport via diffusion (extracellular to periplasm)
   Thymidine [extracellular space] <=> Thymidine [periplasm]
   Genes: G_PROKKA_00565

471. Thymidine transport in via proton symport (periplasm)
   H+ [periplasm] + Thymidine [periplasm] <=> H+ [cytosol] + Thymidine [cytosol]

472. L-threonine transport via ABC system
   ATP [cytosol] + H2O [cytosol] + L-Threonine [extracellular space] => ADP [cytosol] + H+ [cytosol] + Phosphate [cytosol] + L-Threonine [cytosol]
   Genes: G_PROKKA_00851 or G_PROKKA_01570

473. L-threonine efflux transport via proton antiport (periplasm)
   L-Threonine [cytosol] + H+ [periplasm] => H+ [cytosol] + L-Threonine [periplasm]
   Genes: G_PROKKA_01561

474. L-threonine transport via ABC system (periplasm)
   ATP [cytosol] + H2O [cytosol] + L-Threonine [periplasm] => ADP [cytosol] + H+ [cytosol] + Phosphate [cytosol] + L-Threonine [cytosol]
   Genes: G_PROKKA_01570

475. L-threonine  via sodium symport (periplasm)
   Sodium [periplasm] + L-Threonine [periplasm] => Sodium [cytosol] + L-Threonine [cytosol]
   Genes: G_PROKKA_01419

476. L-threonine transport via diffusion (extracellular to periplasm)
   L-Threonine [extracellular space] <=> L-Threonine [periplasm]
   Genes: G_PROKKA_00565

477. L-threonine  via sodium symport
   Sodium [extracellular space] + L-Threonine [extracellular space] => Sodium [cytosol] + L-Threonine [cytosol]
   Genes: G_PROKKA_01419

478. Thymine transport out via proton antiport (periplasm)
   Thymine [cytosol] + H+ [periplasm] => H+ [cytosol] + Thymine [periplasm]

479. Thymine transport via diffusion (extracellular to periplasm)
   Thymine [extracellular space] <=> Thymine [periplasm]
   Genes: G_PROKKA_00565

480. Trimethylamine N-oxide transport via diffusion (extracellular to periplasm)
   Trimethylamine N-oxide [extracellular space] <=> Trimethylamine N-oxide [periplasm]
   Genes: G_PROKKA_00565

481. Toluene  outer membrane porin transport
   Toluene [extracellular space] <=> Toluene [periplasm]
   Genes: G_PROKKA_01463

482. Toluene transport via diffusion
   Toluene [periplasm] <=> Toluene [cytosol]

483. Trehalose transport via diffusion (extracellular to periplasm)
   Trehalose [extracellular space] <=> Trehalose [periplasm]
   Genes: G_PROKKA_00565

484. Thiosulfate transport via ABC system, EC 3.6.3.25
   ATP [cytosol] + H2O [cytosol] + Thiosulfate [extracellular space] => ADP [cytosol] + H+ [cytosol] + Phosphate [cytosol] + Thiosulfate [cytosol]
   Genes: (G_PROKKA_00247 and G_PROKKA_00249 and G_PROKKA_00250) or (G_PROKKA_00247 and G_PROKKA_00249 and G_PROKKA_01690)

485. Tyramine transport via diffusion (extracellular to periplasm)
   Tyramine [extracellular space] <=> Tyramine [periplasm]
   Genes: G_PROKKA_00565

486. L-tyrosine transport via diffusion (extracellular to periplasm)
   L-Tyrosine [extracellular space] <=> L-Tyrosine [periplasm]
   Genes: G_PROKKA_00565

487. L-tyrosine reversible transport via proton symport (periplasm)
   H+ [periplasm] + L-Tyrosine [periplasm] <=> H+ [cytosol] + L-Tyrosine [cytosol]

488. Uracil transport in via proton symport
   H+ [extracellular space] + Uracil [extracellular space] => H+ [cytosol] + Uracil [cytosol]
   Genes: G_PROKKA_00385

489. Urate permease
   H+ [extracellular space] + Urate [extracellular space] <=> H+ [cytosol] + Urate [cytosol]

490. Uracil transport via diffusion (extracellular to periplasm)
   Uracil [extracellular space] <=> Uracil [periplasm]
   Genes: G_PROKKA_00565

491. Uracil transport in via proton symport (periplasm)
   H+ [periplasm] + Uracil [periplasm] => H+ [cytosol] + Uracil [cytosol]
   Genes: G_PROKKA_00385 or G_PROKKA_02177

492. Urea transport via diffusion (extracellular to periplasm)
   Urea [extracellular space] <=> Urea [periplasm]
   Genes: G_PROKKA_00565

493. Urea transport via ABC system (periplasm)
   ATP [cytosol] + H2O [cytosol] + Urea [periplasm] => ADP [cytosol] + H+ [cytosol] + Phosphate [cytosol] + Urea [cytosol]
   Genes: G_PROKKA_01569 and G_PROKKA_01571 and G_PROKKA_01572 and G_PROKKA_01573

494. Uridine transport via diffusion (extracellular to periplasm)
   Uridine [extracellular space] <=> Uridine [periplasm]

495. L-valine transport via ABC system
   ATP [cytosol] + H2O [cytosol] + L-Valine [extracellular space] => ADP [cytosol] + H+ [cytosol] + Phosphate [cytosol] + L-Valine [cytosol]
   Genes: G_PROKKA_00851 or G_PROKKA_01570

496. L valine reversible transport via proton symport
   H+ [extracellular space] + L-Valine [extracellular space] <=> H+ [cytosol] + L-Valine [cytosol]
   Genes: G_PROKKA_00128

497. L-valine transport via diffusion (extracellular to periplasm)
   L-Valine [extracellular space] <=> L-Valine [periplasm]
   Genes: G_PROKKA_00565 or G_PROKKA_01463

498. L-valine transport via ABC system (periplasm)
   ATP [cytosol] + H2O [cytosol] + L-Valine [periplasm] => ADP [cytosol] + H+ [cytosol] + Phosphate [cytosol] + L-Valine [cytosol]
   Genes: G_PROKKA_01570

499. Xanthine transport via diffusion (extracellular to periplasm)
   Xanthine [extracellular space] <=> Xanthine [periplasm]
   Genes: G_PROKKA_00565

500. Xanthine reversible transport (periplasm)
   Xanthine [periplasm] <=> Xanthine [cytosol]

501. XMP transport via diffusion (extracellular to periplasm)
   Xanthosine 5'-phosphate [extracellular space] <=> Xanthosine 5'-phosphate [periplasm]
   Genes: G_PROKKA_00565

502. Xanthosine transport via diffusion (extracellular to periplasm)
   Xanthosine [extracellular space] <=> Xanthosine [periplasm]
   Genes: G_PROKKA_00565

503. Acetoin transport via ABC system
   ATP [cytosol] + H2O [cytosol] + R Acetoin [extracellular space] => ADP [cytosol] + H+ [cytosol] + Phosphate [cytosol] + R Acetoin [cytosol]
   Genes: G_PROKKA_01879 and G_PROKKA_01880

504. Acetoin efflux  via ABC system
   ATP [cytosol] + H2O [cytosol] + R Acetoin [cytosol] => ADP [cytosol] + H+ [cytosol] + Phosphate [cytosol] + R Acetoin [extracellular space]
   Genes: G_PROKKA_01879 and G_PROKKA_01880

505. BC10 new
   2 H+ [cytosol] + 2 Ferricytochrome c-553 [cytosol] + Menaquinol 6 [cytosol] => 4 H+ [extracellular space] + Menaquinone 6 [cytosol] + 2 Ferrocytochrome c-553 [cytosol]
   Genes: G_PROKKA_01955

506. CYOO HP
   5.98 H+ [cytosol] + O2 [cytosol] + 4 Ferrocytochrome c-553 [cytosol] => 1.99 H2O [cytosol] + 0.005 Superoxide anion [cytosol] + 2 H+ [extracellular space] + 4 Ferricytochrome c-553 [cytosol]
   Genes: G_PROKKA_01955

507. NDH 1
   3 H+ [cytosol] + NADPH [cytosol] + Menaquinone 6 [cytosol] => NADP+ [cytosol] + 2 H+ [extracellular space] + Menaquinol 6 [cytosol]

508. Chloramphenicol transport via diffusion (extracellular to periplasm)
   Chloramphenicol [extracellular space] <=> Chloramphenicol [periplasm]
   Genes: G_PROKKA_00565

509. Chloramphenicol transport via TolC system
   Chloramphenicol [periplasm] + H+ [periplasm] => H+ [cytosol] + Chloramphenicol [extracellular space]
   Genes: (G_PROKKA_01120 and G_PROKKA_01327) or (G_PROKKA_01120 and G_PROKKA_01328) or (G_PROKKA_01120 and G_PROKKA_01327 and G_PROKKA_01328)

510. Chromate transport via ABC system (periplasm)
   ATP [cytosol] + H2O [cytosol] + Chromate [periplasm] => ADP [cytosol] + H+ [cytosol] + Phosphate [cytosol] + Chromate [cytosol]
   Genes: G_PROKKA_00247 and G_PROKKA_00248 and G_PROKKA_00249 and G_PROKKA_00250

511. Chromate transport out via proton antiport
   H+ [extracellular space] + Chromate [cytosol] => H+ [cytosol] + Chromate [extracellular space]

512. Cromate transport via diffusion (extracellular to periplasm)
   Chromate [extracellular space] <=> Chromate [periplasm]
   Genes: G_PROKKA_01463

513. Copper (Cu+2) transport via diffusion (extracellular to periplasm)
   Cu2+ [extracellular space] <=> Cu2+ [periplasm]
   Genes: G_PROKKA_00565 or G_PROKKA_01463

514. Copper transport in via permease (no H+)
   Cu2+ [periplasm] => Cu2+ [cytosol]

515. Copper export via ATPase, EC 3.6.3.4
   ATP [cytosol] + Cu2+ [cytosol] + H2O [cytosol] => ADP [cytosol] + H+ [cytosol] + Phosphate [cytosol] + Cu2+ [extracellular space]
   Genes: G_PROKKA_00557 or G_PROKKA_00558 or G_PROKKA_02143

516. Doxorubicin transport via diffusion (extracellular to periplasm)
   Doxorubicin [extracellular space] <=> Doxorubicin [periplasm]
   Genes: G_PROKKA_00565

517. Doxorubicin transport via TolC system
   Doxorubicin [periplasm] + H+ [periplasm] => H+ [cytosol] + Doxorubicin [extracellular space]
   Genes: (G_PROKKA_01120 and G_PROKKA_01327) or (G_PROKKA_01120 and G_PROKKA_01328) or (G_PROKKA_01120 and G_PROKKA_01327 and G_PROKKA_01328)

518. Fusidic acid transport via diffusion (extracellular to periplasm)
   Fusidic acid [extracellular space] <=> Fusidic acid [periplasm]
   Genes: G_PROKKA_00565

519. Fusidic acid transport via TolC system
   Fusidic acid [periplasm] + H+ [periplasm] => H+ [cytosol] + Fusidic acid [extracellular space]
   Genes: (G_PROKKA_01120 and G_PROKKA_01327) or (G_PROKKA_01120 and G_PROKKA_01328) or (G_PROKKA_01120 and G_PROKKA_01327 and G_PROKKA_01328)

520. L-lysine transport via ABC system (periplasm), EC 3.6.3.21
   ATP [cytosol] + H2O [cytosol] + L-Lysine [periplasm] => ADP [cytosol] + H+ [cytosol] + L-Lysine [cytosol] + Phosphate [cytosol]
   Genes: (G_PROKKA_00074 and G_PROKKA_01988) or (G_PROKKA_01984 and G_PROKKA_01985 and G_PROKKA_01987 and G_PROKKA_01989)

521. L-lysine transport out via proton antiport (cytoplasm to periplasm)
   L-Lysine [cytosol] + H+ [periplasm] => H+ [cytosol] + L-Lysine [periplasm]
   Genes: G_PROKKA_00171

522. L-lysine transport via diffusion (extracellular to periplasm)
   L-Lysine [extracellular space] <=> L-Lysine [periplasm]
   Genes: G_PROKKA_00565 or G_PROKKA_01463

523. L lysine transport out via proton antiport reversible
   L-Lysine [cytosol] + H+ [extracellular space] => H+ [cytosol] + L-Lysine [extracellular space]
   Genes: G_PROKKA_01248

524. Minocycline transport via diffusion (extracellular to periplasm)
   Minocycline [extracellular space] <=> Minocycline [periplasm]
   Genes: G_PROKKA_00565

525. Minocycline transport via TolC system
   H+ [periplasm] + Minocycline [periplasm] => H+ [cytosol] + Minocycline [extracellular space]
   Genes: (G_PROKKA_01120 and G_PROKKA_01327) or (G_PROKKA_01120 and G_PROKKA_01328) or (G_PROKKA_01120 and G_PROKKA_01327 and G_PROKKA_01328)

526. Novobiocin transport via diffusion (extracellular to periplasm)
   Novobiocin [extracellular space] <=> Novobiocin [periplasm]
   Genes: unknown gene

527. Novobiocin transport via TolC system
   H+ [periplasm] + Novobiocin [periplasm] => H+ [cytosol] + Novobiocin [extracellular space]
   Genes: (G_PROKKA_01120 and G_PROKKA_01327) or (G_PROKKA_01120 and G_PROKKA_01328) or (G_PROKKA_01120 and G_PROKKA_01327 and G_PROKKA_01328)

528. Rifampin transport via diffusion (extracellular to periplasm)
   Rifampin [extracellular space] <=> Rifampin [periplasm]
   Genes: unknown gene

529. Rifampin transport via TolC system
   H+ [periplasm] + Rifampin [periplasm] => H+ [cytosol] + Rifampin [extracellular space]
   Genes: (G_PROKKA_01120 and G_PROKKA_01327) or (G_PROKKA_01120 and G_PROKKA_01328) or (G_PROKKA_01120 and G_PROKKA_01327 and G_PROKKA_01328)

530. Tetracycline transport via diffusion (extracellular to periplasm)
   Tetracycline [extracellular space] <=> Tetracycline [periplasm]
   Genes: G_PROKKA_00565

531. Tetracycline transport via TolC system
   H+ [periplasm] + Tetracycline [periplasm] => H+ [cytosol] + Tetracycline [extracellular space]
   Genes: (G_PROKKA_01120 and G_PROKKA_01327) or (G_PROKKA_01120 and G_PROKKA_01328) or (G_PROKKA_01120 and G_PROKKA_01327 and G_PROKKA_01328)